MLXIPL (Homo sapiens): relations recorded in PhosphoSitePlus

MLXIPL has its phosphorylation controlled by PRKACA [PMID 23186163, 23312004, 23918932, 24275569].